Pathway figure: Metabolic Plasticity of Neutrophils: Relevance to Pathogen Responses and Cancer
Paper: Metabolic Plasticity of Neutrophils: Relevance to Pathogen Responses and Cancer. Thomas Rogers, et al. Trends Cancer. ;7(8):700-713. PMC9270875, F3

Caption: Within the TME, rapidly dividing tumors cells may outcompete immune and stromal cells for essential nutrients, forcing metabolic adaptations for cell function and survival. In the TME, if glucose availability declines, alternative nutrients must supply the critical pathways that allow tumor-associated neutrophils (TANs) to support tumor progression. TANs utilize fatty acid oxidation to power immunosuppression of antitumor T cells []. Tumor-derived granulocyte-macrophage colony-stimulating factor (GM-CSF) also promotes expression of fatty acid transport protein 2 (FATP2), through which TANs take up fatty acids, such as arachidonic acid, for prostaglandin-mediated inflammatory signaling []. TANs uniquely express cell surface receptor lectin-type oxidized low-density lipoprotein (OxLDL) receptor-1 (LOX-1), which may stimulate NADPH oxidase []. In glucose-depleted conditions, c-KIT+ and low-density TANs exhibit increased mitochondrial respiration and are sensitive to either electron transport chain or fatty acid oxidation inhibitors, such as rotenone/antimycin A and etomoxir, respectively [,]. Furthermore, in some glucose-limited settings, NADPH oxidase activity can be supported by NADPH production outside of the pentose phosphate pathway (PPP), likely through either malic enzyme (ME) or isocitrate dehydrogenase (IDH) []. Pharmacological inhibition of glutamine catabolism by JHU-083 in the TME decreases TAN abundance, positioning glutamine as a regulator of TAN survival []. TANs also secrete metabolites and metabolic enzymes to suppress antitumor immunity. They directly suppress T cell inflammatory signaling by releasing proteases, NADPH oxidase-derived reactive oxygen species (ROS) and reactive nitrogen species produced by inducible nitric oxide synthase (iNOS) [,]. They also deplete the local environment of arginine, an essential nutrient for T cell function, by secreting arginase-1 (ARG1) []. TANs can also suppress cytotoxic T cell function through the release of neutrophil extracellular traps (NETs), which can form a physical barrier between tumor cells and antitumor T cells, further disrupting antitumor immunity []. Abbreviations: α-KG, α-ketoglutaric acid; PGE2, prostaglandin E2, NO, nitric oxide; Rot/AA, rotenone and Antimycin A; TCA, tricarboxylic acid, electron transport chain inhibitors.
